Reaction: 2 1,2-Diacyl-3-beta-D-galactosyl-sn-glycerol (n-C18 1) = Digalactosyl-diacylglycerol(n-C18 1) + 1,2-Diacyl-sn-glycerol (dioctadec-9-enoyl, n-C18 1)
Not balanced or not checked.

The same reaction in each source database:
- BiGG: Digalactosyl-diacylglycerol(n-C18 1) + 1,2-Diacyl-sn-glycerol (dioctadec-9-enoyl, n-C18 1) = 2 1,2-Diacyl-3-beta-D-galactosyl-sn-glycerol (n-C18 1)

Names: 3-beta-D-Galactosyl-1,2-diacylglycerol mono-beta-D-galactosyldiacyl glycerol beta-D-galactosyltransferase (n-C18 1)

Source identifiers: BiGG MGT181_9
MetaNetX MNXR159676
